Cofactor biosynthesis in Methanococcus maripaludis (strain C6 / ATCC BAA-1332)

Class: Cofactor biosynthesis

Member: Iron-guanylylpyridinol cofactor biosynthesis protein HcgF, gene hcgF (MmarC6_1720), UniProt A9AB09, EC 2.3.1.-
  guanylylpyridinol-AMP + L-cysteinyl-[protein] => S-guanylylpyridinol-L-cysteinyl-[protein] + AMP + H(+) [RHEA:85899]
  Function: Acyltransferase involved in the biosynthesis of the iron-guanylylpyridinol (FeGP) cofactor used by [Fe]-hydrogenase. It catalyzes the transesterification of guanylylpyridinol-AMP produced by HcgE to afford a Cys(HcgF)-S-guanylylpyridinol thioester.
  Evidence for the pathway: by sequence model
